D-tagatose 6-phosphate degradation in Shigella boydii serotype 4 (strain Sb227)

Class: Carbohydrate metabolism

Sub-pathway: D-glyceraldehyde 3-phosphate and glycerone phosphate from D-tagatose 6-phosphate
Step 2 of 2: D-tagatose-1,6-bisphosphate aldolase subunit GatY, gene gatY (SBO_0917), UniProt Q323C6, EC 4.1.2.40
  D-tagatofuranose 1,6-bisphosphate = D-glyceraldehyde 3-phosphate + dihydroxyacetone phosphate [RHEA:22948]
  Cofactors: Zn(2+)
  Evidence for the pathway: by sequence model
